Summary of reported transition metal complexes for synthesis of azobenzenes and the catalytic reaction reported in this work
PMC6102545
